DEET
Caenorhabditis elegans, Comparative Toxicogenomics Database, MeSH D003671

Effects on cell and tissue processes:
- DEET affects meiotic chromosome separation (PMID 30763314)
